Resveratrol
Canis lupus familiaris, Comparative Toxicogenomics Database, MeSH D000077185

Resveratrol results in increased expression of protein:
- RUNX2 (PMID 22539994)
- SIRT1 (PMID 21239502)

Resveratrol results in decreased acetylation of protein:
- RUNX2 (PMID 22539994)

Resveratrol results in increased activity of protein:
- SIRT1 (PMID 22539994)

Resveratrol results in decreased susceptibility to protein:
- TNFSF11 (PMID 21239502)

Interactions in context:
- Resveratrol inhibits the reaction [TNFSF11 protein results in increased expression of ACP5 protein] (PMID 21239502)
- Resveratrol promotes the reaction [SIRT1 protein binds to EP300 protein] (PMID 21239502)
- [Resveratrol promotes the reaction [SIRT1 protein binds to EP300 protein]] inhibits the reaction [TNFSF11 protein results in increased acetylation of and results in increased activity of RELA protein] (PMID 21239502)
- Resveratrol promotes the reaction [[SIRT1 protein binds to EP300 protein] which binds to RUNX2 protein] (PMID 21239502)
- [Resveratrol promotes the reaction [SIRT1 protein binds to EP300 protein]] which results in decreased activity of EP300 protein (PMID 21239502)
- [[Resveratrol promotes the reaction [SIRT1 protein binds to EP300 protein]] which results in decreased activity of EP300 protein] which results in decreased acetylation of RELA protein (PMID 21239502)
- Resveratrol inhibits the reaction [TNFSF11 protein results in increased phosphorylation of and results in increased degradation of NFKBIA protein] (PMID 21239502)
- Resveratrol inhibits the reaction [Niacinamide results in increased expression of PPARG protein] (PMID 22539994)
- Resveratrol inhibits the reaction [TNFSF11 protein results in increased acetylation of and results in increased localization of and results in increased activity of RELA protein] (PMID 21239502)
- Resveratrol inhibits the reaction [TNFSF11 protein results in increased localization of and results in increased activity of RELA protein] (PMID 21239502)
- Resveratrol inhibits the reaction [Niacinamide inhibits the reaction [SIRT1 protein binds to RUNX2 protein]] (PMID 22539994)
- Resveratrol inhibits the reaction [Niacinamide results in decreased expression of RUNX2 protein] (PMID 22539994)
- Resveratrol inhibits the reaction [Niacinamide results in increased acetylation of RUNX2 protein] (PMID 22539994)
- Resveratrol inhibits the reaction [TNFSF11 protein results in decreased expression of RUNX2 protein] (PMID 21239502)
- Resveratrol promotes the reaction [SIRT1 protein binds to RUNX2 protein] (PMID 21239502)
- [Resveratrol results in increased activity of SIRT1 protein] promotes the reaction [SIRT1 protein binds to RUNX2 protein] (PMID 22539994)
- SIRT1 protein affects the reaction [Resveratrol results in decreased acetylation of RUNX2 protein] (PMID 22539994)
- Resveratrol inhibits the reaction [Niacinamide results in decreased expression of SIRT1 protein] (PMID 22539994)
- Resveratrol inhibits the reaction [TNFSF11 protein results in decreased expression of SIRT1 protein] (PMID 21239502)
